MNXR185187: reaction in the MetaNetX namespace

Reaction: [(2-Glc)-Gro-P]n-Gro-P-ManNAc-GlcNAc-PP-undecaprenol (MNXM12982) + 1-Phosphatidyl-2-O-D-Ala-Glycerol (MNXM744209) = L-1-PHOSPHATIDYL-GLYCEROL (MNXM730280) + D-Alanyl-alanyl-poly(glycerolphosphate) (MNXM736996)
Not balanced or not checked.
Compounds:
- [(2-Glc)-Gro-P]n-Gro-P-ManNAc-GlcNAc-PP-undecaprenol (MNXM12982; metacycM:Teichoic-P-Gro-Glc), C83H137N2O32P4*, charge -4, SMILES [*]OC[C@H](COP(=O)([O-])OC[C@@H](O)COP(=O)([O-])O[C@H]1[C@H](O)[C@H](NC(C)=O)[C@H](O[C@H]2[C@H](O)[C@@H](NC(C)=O)[C@@H](OP(=O)([O-])OP(=O)([O-])OC/C=C(/C)CC/C=C(/C)CC/C=C(/C)CC/C=C(/C)CC/C=C(/C)CC/C=C(/C)CC/C=C(/C)CC/C=C(/C)CC/C=C(\C)CC/C=C(\C)CCC=C(C)C)O[C@@H]2CO)O[C@@H]1CO)O[C@H]1O[C@H](CO)[C@@H](O)[C@H](O)[C@H]1O
- 1-Phosphatidyl-2-O-D-Ala-Glycerol (MNXM744209; seedM:cpd36304), C11H18NO11P*2, charge 0, SMILES [*]C(=O)OC[C@H](COP(=O)([O-])OC[C@H](CO)OC(=O)[C@@H](C)[NH3+])OC([*])=O
- L-1-PHOSPHATIDYL-GLYCEROL (MNXM730280; seedM:cpd27340), C8H12O10P*2, charge -1, SMILES [*]C(=O)OC[C@H](COP(=O)([O-])OC[C@@H](O)CO)OC([*])=O
- D-Alanyl-alanyl-poly(glycerolphosphate) (MNXM736996; sabiorkM:1814), C9H19N2O8P, charge 0, SMILES C[C@@H](N)C(O)=N[C@H](C)C(=O)O[C@@H](CO)COP(=O)(O)O

The same reaction in each source database:
- ModelSEED rxn43493: Teichoic-P-Gro-Glc + 1-Phosphatidyl-2-O-D-Ala-Glycerol = D-Alanyl-alanyl-poly(glycerolphosphate) + L-1-PHOSPHATIDYL-GLYCEROL
